4,6-alpha-glucanotransferase (linear and branched substrates, branched products)
KEGG ortholog K27186
Symbol: gtfD
EC: 2.4.1.396

Functional classification:
KEGG Orthology (KO) > Not Included in Pathway or Brite > Unclassified: metabolism > Enzymes with EC numbers
Enzymes > 2. Transferases > 2.4  Glycosyltransferases > 2.4.1  Hexosyltransferases > 2.4.1.396  4,6-alpha-glucanotransferase (linear and branched substrates, branched products)

Cross-references:
COG: COG0366
CAZy: GH70

References:
Gangoiti J et al. The Gram-negative bacterium Azotobacter chroococcum NCIMB 8003 employs a new glycoside hydrolase family 70 4,6-alpha-glucanotransferase enzyme (GtfD) to synthesize a reuteran like polymer from maltodextrins and starch. Biochim Biophys Acta 1860:1224-36 (2016) doi:10.1016/j.bbagen.2016.02.005
